Relations of Homo sapiens Thyroxine in Comparative Toxicogenomics Database, through Pathway Commons

Thyroxine is used to produce 3,3',5-triiodo-L-thyronine.